Organism: Coprinopsis cinerea okayama7#130
Core enzymes: TC (Tri5)

Genes, in cluster order
- cox1 (CC1G_03562; XP_001832548.2; 518 aa, +): cytochrome P450 monooxygenase Cox1
- cop6 (CC1G_03563; XP_001832549.1; 345 aa, -): terpene synthase Cop6
- cox2 (CC1G_03564; XP_001832550.1; 526 aa, +): cytochrome P450 monooxygenase Cox2

References: PMID 19400802, doi:10.1111/j.1365-2958.2009.06717.x

The cluster makes alpha-cuprenene (FunBGCs FBGC00447).